NADH-quinone oxidoreductase subunit B (nuoB, b2287, UniProt P0AFC7); also called NADH dehydrogenase I subunit B, NDH-1 subunit B, NUO2

Organism: Escherichia coli K-12 MG1655
EC: 7.1.1.-
Location: Cell inner membrane; Peripheral membrane protein; Cytoplasmic side
General function: Involved in NADH dehydrogenase (ubiquinone) activity
Specific function: NDH-1 shuttles electrons from NADH, via FMN and iron- sulfur (Fe-S) centers, to quinones in the respiratory chain. The immediate electron acceptor for the enzyme in this species is ubiquinone. Couples the redox reaction to proton translocation (for every two electrons transferred, four hydrogen ions are translocated across the cytoplasmic membrane), and thus conserves the redox energy in a proton gradient

Reactions:
Ubiquinol-8 + Acceptor <=> Ubiquinone-1 + Reduced acceptor
a menaquinone + 4 Hydrogen ion + NADH => a menaquinol + NAD
4 Hydrogen ion + Menaquinone 8 + NADH => Menaquinol 8 + NAD + 3 Hydrogen ion
NADH + Ubiquinone-1 <=> NAD + Ubiquinol-8

Metabolites:
2-Demethylmenaquinol 8; 2-Demethylmenaquinone 8; Hydrogen ion; Hydroquinone; Menaquinol 8; NAD; NADH; Quinone; Ubiquinol-1; Ubiquinol-8; Ubiquinone-1; Ubiquinone-8

Gene Ontology:
Function: 4 iron, 4 sulfur cluster binding; binding; catalytic activity; cofactor binding; iron-sulfur cluster binding; metal cluster binding; NADH dehydrogenase (quinone) activity; NADH dehydrogenase (ubiquinone) activity; NADH dehydrogenase activity; oxidoreductase activity; oxidoreductase activity, acting on NADH or NADPH; quinone binding
Process: metabolic process; oxidation reduction

References:
PMID 9278503, PMID 16738553, PMID 7607227, PMID 9298646, PMID 7690854, PMID 9205837